A drug group

## Class
  Neuropsychiatric agent
  DG01568  MAO inhibitor

This drug group is Monoamine oxidase A inhibitor.
KEGG drug group DG01558

## Members
  D02561  Moclobemide (USAN/INN)
  D02559  Toloxatone (INN)
  Minaprine
  D05039  Minaprine (USAN/INN)
  D05040  Minaprine hydrochloride (USAN)
  Pirlindole
  D08392  Pirlindole (INN)
  D08393  Pirlindole hydrochloride
  D02560  Brofaromine (INN)
  D02563  Befloxatone (INN)
  D02581  Cimoxatone (INN)
  D03248  Clorgiline (INN)

## Comment
  ATC code: N06AG
